MNXR167617: reaction in the MetaNetX namespace

Reaction: (3R)-hydroxy-(19Z,22Z,25Z,28Z)-tetratriacontatetraenoyl-CoA + NADP(+) = 3-oxo-(19Z,22Z,25Z,28Z)-tetratriacontatetraenoyl-CoA + H(+) + NADPH
Mass and charge balanced.
Compounds:
- (3R)-hydroxy-(19Z,22Z,25Z,28Z)-tetratriacontatetraenoyl-CoA (MNXM146004; chebi:76435), C55H90N7O18P3S, charge -4, SMILES CCCCC/C=C\C/C=C\C/C=C\C/C=C\CCCCCCCCCCCCCCC[C@@H](O)CC(=O)SCCNC(=O)CCNC(=O)[C@H](O)C(C)(C)COP(=O)([O-])OP(=O)([O-])OC[C@H]1O[C@@H](N2C=NC3=C2N=CN=C3N)[C@H](O)[C@@H]1OP(=O)([O-])[O-]
- NADP(+) (MNXM5; chebi:58349), C21H25N7O17P3, charge -3, SMILES NC(=O)C1=CC=C[N+]([C@@H]2O[C@H](COP(=O)([O-])OP(=O)([O-])OC[C@H]3O[C@@H](N4C=NC5=C4N=CN=C5N)[C@H](OP(=O)([O-])[O-])[C@@H]3O)[C@@H](O)[C@H]2O)=C1
- 3-oxo-(19Z,22Z,25Z,28Z)-tetratriacontatetraenoyl-CoA (MNXM146097; chebi:74290), C55H88N7O18P3S, charge -4, SMILES CCCCC/C=C\C/C=C\C/C=C\C/C=C\CCCCCCCCCCCCCCCC(=O)CC(=O)SCCNC(=O)CCNC(=O)[C@H](O)C(C)(C)COP(=O)([O-])OP(=O)([O-])OC[C@H]1O[C@@H](N2C=NC3=C2N=CN=C3N)[C@H](O)[C@@H]1OP(=O)([O-])[O-]
- H(+) (MNXM1; mnx:PROTON), H, charge 1, SMILES [H+]
- NADPH (MNXM738702; chebi:57783), C21H26N7O17P3, charge -4, SMILES NC(=O)C1=CN([C@@H]2O[C@H](COP(=O)([O-])OP(=O)([O-])OC[C@H]3O[C@@H](N4C=NC5=C4N=CN=C5N)[C@H](OP(=O)([O-])[O-])[C@@H]3O)[C@@H](O)[C@H]2O)C=CC1

The same reaction in each source database:
- Rhea 39395: 3-oxo-(19Z,22Z,25Z,28Z)-tetratriacontatetraenoyl-CoA + NADPH + H(+) = (3R)-hydroxy-(19Z,22Z,25Z,28Z)-tetratriacontatetraenoyl-CoA + NADP(+)
